Ptpn22 (MGI:MGI:107170)
Organism: Mus musculus
Type: Gene Ontology causal activity model

Annotated activities:
- Ptpn22 acts causally upstream of or within T cell differentiation [mutant phenotype: PMID 14752163]
- Ptpn22 acts causally upstream of or within protein dephosphorylation [mutant phenotype: PMID 14752163]
- Ptpn22 acts causally upstream of or within T cell receptor signaling pathway [mutant phenotype: PMID 14752163]